Pathway figure: Vascular remodeling after ischemic stroke: mechanisms and therapeutic potentials
Paper: Vascular remodeling after ischemic stroke: mechanisms and therapeutic potentials. Jialing Liu, et al. Prog Neurobiol. ;115:138-156. PMC4295834, F4
Automatic matches of the figure's words to Homo sapiens gene names (unchecked): VEGFA, CXCR4, DCC
Automatic matches of the figure's words to Mus musculus gene names (unchecked): Vegfa, Cxcr4, Dcc

Caption: Schematic representation shows the function of angiogenic molecules during cerebral ischemia. Injured neurons and activated astrocytes and endothelial cells express growth factors such as VEGF, PDGF, MMPs and etc., which degrade basement membrane, activate endothelial cells and induce sprout. Bone marrow cells (BMCs) and endothelial progenitor cells (EPCs) are homing towards the sprout regions via chemokines CXCL12/SDF-1 and netrin-1, leading to tube formation. Lower left inset indicates that VEGF signals through VEGF-R1 or VEGF-R2, CXCL12/SDF-1 through CXCR4 or CXCR7, and Netrin-1 through DCC or UNC5H2 receptors, all of which further activate ERK signaling pathway and induce downstream cascade activation.
